Equation: hexadecanoate + O2 = (2R)-2-hydroperoxyhexadecanoate
Left side:
- hexadecanoate: CHEBI:7896; formula C16H31O2, charge -1; SMILES CCCCCCCCCCCCCCCC(=O)[O-]
- O2 [dioxygen]: CHEBI:15379; formula O2, charge 0; SMILES O=O
Right side:
- (2R)-2-hydroperoxyhexadecanoate: CHEBI:149616; formula C16H31O4, charge -1; SMILES CCCCCCCCCCCCCC[C@@H](OO)C(=O)[O-]
Reaction SMILES (left to right): CCCCCCCCCCCCCCCC(=O)[O-].O=O>>CCCCCCCCCCCCCC[C@@H](OO)C(=O)[O-]
Status: approved, chemically balanced.
Specific form of: a 1,2-saturated fatty acid + O2 = a (2R)-2-hydroperoxy fatty acid (RHEA:63508)

Enzymes curated in Swiss-Prot (3 proteins, 3 organisms):
- Arabidopsis thaliana (Mouse-ear cress): DOX1 (Q9SGH6; physiological direction left-to-right; experimental; PMID:10455113)
- Oryza sativa subsp. japonica (Rice): PIOX (Q2QRV3; physiological direction left-to-right; experimental; PMID:11909851, PMID:18596034)
- Pisum sativum (Garden pea) (Lathyrus oleraceus): alphaDOX1 (Q5GQ66; physiological direction left-to-right; experimental; PMID:10938370)

Literature: PMID:15100225, PMID:10455113, PMID:18760499, PMID:10938370, PMID:11909851

Enzyme classification: EC 1.13.11.92, fatty acid alpha-dioxygenase
Gene Ontology function: GO:0102672 fatty acid alpha-dioxygenase activity
Comment: Published in: Akakabe, Y., Matsui, K., and Kajiwara, T. Enantioselective alpha-hydroperoxylation of long-chain fatty acids with crude enzyme of marine green alga Ulva pertusa. Tetrahedron Lett. 40(6) (1999) 1137–1140. DOI:10.1016/S0040-4039(98)02547-7
Rhea entry RHEA:63836.
